Organism: Homo sapiens
Source: PhosphoSitePlus kinase-substrate dataset
Notation: residue and position, then seven residues on each side, with modifiable residues in lower case

Substrates (3):
- EIF3F (eukaryotic translation initiation factor 3 subunit F): T119 GAARVIGtLLGTVDK in JAB (in vivo and in vitro); S46 PAAAPASsSDPAAAA (in vivo and in vitro)
- NOTCH1 (notch receptor 1): S2513 EHPFLtPsPEsPDQW (in vivo and in vitro); T2511 VPEHPFLtPsPEsPD (in vivo and in vitro); S2516 FLtPsPEsPDQWsss (in vivo)
- PAK1 (p21 (RAC1) activated kinase 1): S174 TPAVPPVsEDEDDDD (in vivo and in vitro)

Kinase: CDK19 (cyclin dependent kinase 19)
